Tial1 (MGI:MGI:107913)
Organism: Mus musculus
Type: Gene Ontology causal activity model

Annotated activities:
- Tial1 has mRNA 3'-UTR AU-rich region binding [direct assay: PMID 10921895]
- Tial1 acts causally upstream of or within germ cell development [mutant phenotype: PMID 9482885]
- Tial1 acts causally upstream of or within stem cell division (input stem cell) [mutant phenotype: PMID 9482885]
- Tial1 acts causally upstream of or within positive regulation of cell population proliferation [mutant phenotype: PMID 9482885]
Other statements:
- Tial1 (located in cytoplasm) [direct assay: PMID 16278295]
- Tial1 (located in nucleus (part of primordial germ cell; part of seminiferous cord)) [direct assay: PMID 9482885]
- Tial1 (located in nucleus) [direct assay: PMID 16278295]